Target: KRT6C
Organism: Homo sapiens
Identifier: P48668
Protein name: Keratin, type II cytoskeletal 6C

Regulation collected from pathway and interaction resources:
Binding partners, no direction known: KRT18 [HuRI, IntAct; PMID 30021884, 32296183]; KRT31 [HuRI, IntAct; PMID 25416956, 32296183]; KRT38 [HuRI, IntAct; PMID 25416956, 32296183]; KRT40 [HuRI, IntAct; PMID 25416956, 32296183]; TRIM54 [HuRI, IntAct; PMID 25416956, 32296183]

Intercellular roles and location: ecm, intracellular